Sypl1 (MGI:MGI:108081)
GO-CAM causal activity model. Organism: Mus musculus.

Other statements:
- Sypl1 (located in membrane) [direct assay: PMID 8707851]
- Sypl1 (located in secretory granule) [direct assay: PMID 8707851]